MNXR203800: reaction in the MetaNetX namespace

Reaction: diphosphate (MNXM11) + L-homocysteinyl-AMP (MNXM1412807) = L-homocysteine (MNXM123) + H(+) (MNXM1) + ATP (MNXM3)
Mass and charge balanced.
Compounds:
- diphosphate (MNXM11; chebi:33019), HO7P2, charge -3, SMILES [H]OP(=O)([O-])OP(=O)([O-])[O-]
- L-homocysteinyl-AMP (MNXM1412807; chebi:233461), C14H21N6O8PS, charge 0, SMILES NC1=NC=NC2=C1N=CN2[C@@H]1O[C@H](COP(=O)([O-])OC(=O)[C@@H]([NH3+])CCS)[C@@H](O)[C@H]1O
- L-homocysteine (MNXM123; chebi:58199), C4H9NO2S, charge 0, SMILES [NH3+][C@@H](CCS)C(=O)[O-]
- H(+) (MNXM1; mnx:PROTON), H, charge 1, SMILES [H+]
- ATP (MNXM3; chebi:30616), C10H12N5O13P3, charge -4, SMILES NC1=NC=NC2=C1N=CN2[C@@H]1O[C@H](COP(=O)([O-])OP(=O)([O-])OP(=O)([O-])[O-])[C@@H](O)[C@H]1O

The same reaction in each source database:
- MetaCyc RXN-23922: L-homocysteine + ATP + H+ => (L-homocysteinyl)adenylate + diphosphate
- Rhea 83879: L-homocysteine + ATP + H(+) = L-homocysteinyl-AMP + diphosphate
